Relations of Homo sapiens WTAP in PhosphoSitePlus, through Pathway Commons

WTAP has its phosphorylation controlled by MAPK1 [PMID 15302935, 18452278, 18491316, 18669648, 19413330, 19651622 and 32 more]; MAPK3 [PMID 15302935, 18452278, 18491316, 18669648, 19413330, 19651622 and 32 more].